iSF_1195: Folate Metabolism
Organism: Shigella flexneri 2a str. 301
9 reactions and 10 genes.

- Glycolaldehyde + H2O + NAD+ -> Glycolate + 2 H+ + NADH in the cytosol. Glycolaldehyde dehydrogenase (EC 1.2.1.21), encoded by aldA [SF1797].
- 5-Formyltetrahydrofolate + H+ -> H2O + 5,10-Methenyltetrahydrofolate in the cytosol. Aminomethyltransferase (EC 2.1.2.10), encoded by ygfA [SF2897].
- H2O + 5,10-Methenyltetrahydrofolate <-> 10-Formyltetrahydrofolate + H+ in the cytosol. Methenyltetrahydrofolate cyclohydrolase (EC 3.5.4.9, 1.5.1.15), encoded by folD [SF0460].
- 10-Formyltetrahydrofolate + H2O -> Formate + H+ + 5,6,7,8-Tetrahydrofolate in the cytosol. Formyltetrahydrofolate deformylase (EC 3.5.1.10), encoded by purU [SF1232].
- ATP + Formate + 5,6,7,8-Tetrahydrofolate -> 10-Formyltetrahydrofolate + ADP + Phosphate in the cytosol. Formate-tetrahydrofolate ligase (EC 6.3.4.3), no gene assigned.
- Glycine + NAD+ + 5,6,7,8-Tetrahydrofolate -> CO2 + 5,10-Methylenetetrahydrofolate + NADH + Ammonium in the cytosol. Glycine Cleavage System (EC 1.4.4.2, 1.8.1.4, 2.1.2.10), encoded by gcvH [SF2890] and gcvP [SF2889] and gcvT [SF2891] and lpdA [SF0113].
- 5,10-Methylenetetrahydrofolate + NADP+ <-> 5,10-Methenyltetrahydrofolate + NADPH in the cytosol. Methylenetetrahydrofolate dehydrogenase (NADP) (EC 1.5.1.5), encoded by folD [SF0460].
- H2O + 5,10-Methenyltetrahydrofolate -> 5-Formyltetrahydrofolate + H+ in the cytosol. Tetrahydrofolate aminomethyltransferase (EC 2.1.2.10), encoded by glyA [SF2598].
- 2 H+ + 5,10-Methylenetetrahydrofolate + NADH -> 5-Methyltetrahydrofolate + NAD+ in the cytosol. 5,10-methylenetetrahydrofolate reductase (NADH) (EC 1.5.1.20), encoded by metF [SF4019].

Genes: ygfA, purU, aldA, gcvH, gcvP, gcvT, lpdA, folD, metF, glyA